A biosynthetic gene cluster
Organism: Streptomyces griseus subsp. griseus NBRC 13350 (NCBI taxon 455632)
Biosynthetic class: ribosomal, RiPP (RiPP type Linaridin)
Locus: AP009493.1, positions 7570210-7576934. Evidence linking the locus to the compound: Knock-out studies; Heterologous expression; Gene expression correlated with compound production
Annotation: completeness complete, quality questionable.

Genes, in cluster order
SGR_6361 (BAG23190.1; 210 aa, - strand): putative ABC transporter ATP-binding protein. predicted role: transport
SGR_6362 (BAG23191.1; 245 aa, - strand): putative methyltransferase. predicted role: biosynthetic, additional
SGR_6363 (BAG23192.1; 190 aa, - strand): putative phosphopantothenoylcysteine synthetase/decarboxylase. predicted role: biosynthetic, additional; domains Flavoprotein
SGR_6364 (BAG23193.1; 188 aa, - strand): hypothetical protein. predicted role: biosynthetic; domains cypI
SGR_6365 (BAG23194.1; 585 aa, - strand): hypothetical protein
SGR_6366 (BAG23195.1; 549 aa, + strand): putative SARP-family pathway specific regulatory protein. predicted role: regulatory

References: PMID 21421760, doi:10.1128/jb.00171-11

This cluster makes grisemycin (MIBiG BGC0000583).

Compounds
grisemycin: C86H137N21O21S, 1832.0019 Da; class Linear, Macrocyclic; SMILES CC[C@@H](C)C(C(=O)NC(CCC(=O)N)C(=O)NCC(=O)NC(CO)C(=O)N/C(=C/C)/C(=O)NC([C@H](C)CC)C(=O)NC1CS/C=C\NC(=O)C(NC(=O)C(NC1=O)CC(C)C)C(C)C)NC(=O)C(C(C)C)NC(=O)C(CC2=CC=CC=C2)NC(=O)C(CCC(=O)N)NC(=O)C(C)NC(=O)C(C(C)C)NC(=O)C(C)NC(=O)C3CCCN3C(=O)/C(=C/C)/NC(=O)C(C)N(C)C; bioactivity: antibacterial; structure evidence: NMR [doi:10.1128/jb.00171-11]; database ids npatlas:NPA024684